propamocarb
Danio rerio, Comparative Toxicogenomics Database, MeSH C033205

Propamocarb results in decreased expression of mRNA:
- nlgn3b (PMID 33925709)
